N-acetyl-glucosamine-1-phosphate (cpd29947) in ModelSEED biochemistry

Formed in:
- N-acetyl-glucosamine-1-phosphate [inside] <=> N-acetyl-glucosamine-1-phosphate [outside] (rxn33562)
Consumed in:
- UTP + N-acetyl-glucosamine-1-phosphate <=> PPi + UDP-N-acetylglucosamine (rxn32390, EC 2.7.7.23)
- N-acetyl-glucosamine-1-phosphate <=> N-Acetyl-D-glucosamine 6-phosphate (rxn33285, EC 5.4.2.3)